MAN1B1
Organism: Homo sapiens
Identifier: Q9UKM7
Protein name: Endoplasmic reticulum mannosyl-oligosaccharide 1,2-alpha-mannosidase

Regulation collected from pathway and interaction resources:
1. hsa-miR-125b targets the mRNA of MAN1B1 [miRTarBase; PMID 23940818]
2. Small molecules without a cited paper, each acts on MAN1B1: 30323 [CancerDrugsDB]

Intercellular roles and location: intracellular, transmembrane, transmembrane predicted